Pathway figure: Control of Insulin Secretion by Production of Reactive Oxygen Species: Study Performed in Pancreatic Islets from Fed and 48-Hour Fasted Wistar Rats
Paper: Control of Insulin Secretion by Production of Reactive Oxygen Species: Study Performed in Pancreatic Islets from Fed and 48-Hour Fasted Wistar Rats. Ana Cláudia Munhoz, et al. PLoS One. 2016;11(6):e0158166. PMC4928816, F8

Caption: The sites indicated are: the pentose phosphate pathway and reactions involving intermediates of the Krebs cycle. ACO, aconitase; CYT, cytosol; DHEA, dehydroepiandrosterone; G3P, glyceraldehyde-3-phosphate dehydrogenase; GDH, glutamate dehydrogenase; GPx, glutathione peroxidase; GR, glutathione reductase; GSH, reduced glutathione; GSSG, oxidized glutathione; IDH, isocitrate dehydrogenase; ME, malic enzyme; MIT, mitochondria; PDH, pyruvate dehydrogenase; PPP, pentose phosphate pathway; SOD1, superoxide dismutase 1; 2OG, 2-oxoglutarate; α-KIC, α-ketoisocaproic acid.
